Dioxadrol hydrochloride (USAN)
KEGG drug D03851

[Properties]
Formula: C20H23NO2. HCl
Exact mass: 345.1496
Mol weight: 345.86

[Efficacy]
Antidepressant

[Cross-references]
CAS: 3666-69-1
PubChem: 17397937
LigandBox: D03851
